Kinetic measurements of one enzymatic reaction
Medicago sativa: naringenin-chalcone synthase (EC 2.3.1.74), CHS2 (P30074). Source: Expanding the biosynthetic repertoire of plant type III polyketide synthases by altering starter molecule specificity (PMID 11959984).
  forward direction; recombinant; pH 7, 25 °C; kcat/Km(Cinnamoyl-CoA) 1.587e+04 M^-1 s^-1, concentration(Malonyl-CoA) 0.0005 M, kcat 0.07933 s^-1, concentration(Cinnamoyl-CoA) 5e-07 to 0.00018 M, Km(Cinnamoyl-CoA) 5e-06 M
  forward direction
Scutellaria baicalensis: naringenin-chalcone synthase (EC 2.3.1.74). Source: Probing biosynthesis of plant polyketides with synthetic N-acetylcysteamine thioesters (PMID 15530429).
  forward direction; rate law Michaelis-Menten; pH 7.5, 30 °C; concentration(Malonyl-CoA) 0.000108 M, Km(Cinnamoyl-CoA) 6.27e-06 ± 1.02e-06 M, concentration(Cinnamoyl-CoA) 1.08e-05 to 5.4e-05 M, kcat 0.012 ± 0.0003333 s^-1, concentration(unknown compound) 0.01 mg/ml, kcat/Km(Cinnamoyl-CoA) 1920 M^-1 s^-1

Reaction: 3 Malonyl-CoA + Cinnamoyl-CoA <-> 4 Coenzyme A + 3 CO2 + 2',4',6'-Trihydroxychalcone (SABIO-RK)